Enzyme: 1-alkenylglycerophosphoethanolamine O-acyltransferase
EC 2.3.1.121
Class: Transferases > Acyltransferases > Transferring groups other than aminoacyl groups
Systematic name: acyl-CoA:1-alkenylglycerophosphoethanolamine O-acyltransferase

Reaction
  acyl-CoA + 1-alkenylglycerophosphoethanolamine = CoA + 1-alkenyl-2-acylglycerophosphoethanolamine

Reactions in KEGG
  Acyl-CoA + 1-(1-Alkenyl)-sn-glycero-3-phosphoethanolamine <=> CoA + O-1-Alk-1-enyl-2-acyl-sn-glycero-3-phosphoethanolamine (R04413)

Substrates
  acyl-CoA; 1-alkenylglycerophosphoethanolamine

Products
  CoA; 1-alkenyl-2-acylglycerophosphoethanolamine

Pathways
  Ether lipid metabolism (map00565)
  Metabolic pathways (map01100)

Comment
  Long-chain unsaturated acyl-CoAs are the best substrates.

History
  EC 2.3.1.121 created 1990

References
  Arthur G et al. Acylation of 1-alkenylglycerophosphoethanolamine and 1-acylglycerophosphoethanolamine in guinea-pig heart microsomes. Biochim Biophys Acta 921:259-65 (1987) PMID:3651487
